# Licoricone
KEGG compound C17765

## Properties
Formula: C22H22O6
Exact mass: 382.1416
Mol weight: 382.4065

## Classification
Lipids > PK  Polyketides > PK12 Flavonoids > PK1205 Isoflavonoids

## Cross-references
CAS: 51847-92-8
PubChem: 96024088
ChEBI: 69094
LIPIDMAPS: LMPK12050069
KNApSAcK: C00009443
NIKKAJI: J12.937B
